Induced dysregulation of ACE2 leads to Increased Angiotensin II
Key event relationship 2065, AOP-Wiki
Upstream event: Induced dysregulation of ACE2
Downstream event: Increased Angiotensin II

Part of:
- Binding to ACE2 leading to lung fibrosis (AOP 319)